Israeli Acute Paralysis Virus: Epidemiology, Pathogenesis and Implications for Honey Bee Health
Israeli Acute Paralysis Virus: Epidemiology, Pathogenesis and Implications for Honey Bee Health. Yan Ping Chen, et al. PLoS Pathog. 2014 Jul;10(7):e1004261. PMC4117608, F6

The figure illustrates a network predicted by Ingenuity Pathway Analysis that is centered by viral infection and associated with molecules involved in host energy metabolism and immunity. Solid and dashed connecting lines indicate the presence of direct and indirect interactions, respectively. Nodes indicate input of genes into the pathway analysis and the different symbols indicate gene functions (Legend in bottom left). The intensity of the node color-(red) indicates the degree of up-regulation while the intensity of the node color-(green) indicates the degree of down-regulation. The numbers shown in each node indicates the fold change in response to IAPV infection.

Automatic matches of the figure's words to Homo sapiens gene names (unchecked): GAPDH, GSK3B, BMP2, JUN, ARRB1, GLUL, CAD, HPGD, ATP6V0B, KATNB1, LMAN2, ARGLU1, MED15, NDUFS6, ANPEP, ACTN1, ABCB1, PBK, VNN2, UQCRFS1, PGLYRP1, TGFBR1, POLR3E, TUBA1A, POLR2H, SRPK2, SMU1, PSMD6, PSMC3, SSRP1, POR, SNRPF, PSMD4, SFT2D1, PTPN1, RPS13
